MNXR121478: reaction in the MetaNetX namespace

Reaction: 2-[(2'-methylsulfanyl)butyl]maleate + 2 H(+) + H2O = 2-(4'-Methylthio)butylmalic acid
Mass and charge balanced.
Compounds:
- 2-[(2'-methylsulfanyl)butyl]maleate (MNXM164090; metacycM:CPD-19478), C9H12O4S, charge -2, SMILES CSCCCC/C(=C/C(=O)[O-])C(=O)[O-]
- H(+) (MNXM1; mnx:PROTON), H, charge 1, SMILES [H+]
- H2O (WATER; mnx:WATER), H2O, charge 0, SMILES [H]O[H]
- 2-(4'-Methylthio)butylmalic acid (MNXM5447; chebi:80966), C9H16O5S, charge 0, SMILES CSCCCCC(O)(CC(=O)O)C(=O)O

The same reaction in each source database:
- MetaCyc RXN-18186: 2-[(4'-methylsulfanyl)butyl]malate <=> 2-[(2'-methylsulfanyl)butyl]maleate + H2O
- ModelSEED rxn47340: 2-(4'-Methylthio)butylmalate = H2O + 2-[(2'-methylsulfanyl)butyl]maleate
